MNXR198181: UDP-N-acetyl-D-glucosamine:N-acetylmuramoyl-L-alanyl-D-glutamyl-meso-2,6-diaminopimelyl-D-alanyl-D-alanine-diphosphoundecaprenol 4-beta-N-acetylglucosaminlytransferase

Reaction: UDP (MNXM1102128) + di-trans,octa-cis-undecaprenyl diphospho-[N-acetyl-alpha-D-glucosaminyl-(1->4)]-N-acetyl-alpha-D-muramoyl-L-alanyl-D-glutamyl-meso-2,6-diaminopimeloyl-D-alanyl-D-alanine (MNXM1370101) + H(+) (MNXM1) = UDP-N-acetyl-alpha-D-glucosamine (MNXM1104529) + di-trans,octa-cis-undecaprenyl diphospho-N-acetyl-alpha-D-muramoyl-L-alanyl-D-glutamyl-meso-2,6-diaminopimeloyl-D-alanyl-D-alanine (MNXM1371427)
Mass and charge balanced.
Compounds:
- UDP (MNXM1102128; chebi:58223), C9H11N2O12P2, charge -3, SMILES O=C1C=CN([C@@H]2O[C@H](COP(=O)([O-])OP(=O)([O-])[O-])[C@@H](O)[C@H]2O)C(=O)N1
- di-trans,octa-cis-undecaprenyl diphospho-[N-acetyl-alpha-D-glucosaminyl-(1->4)]-N-acetyl-alpha-D-muramoyl-L-alanyl-D-glutamyl-meso-2,6-diaminopimeloyl-D-alanyl-D-alanine (MNXM1370101; chebi:61388), C95H152N8O28P2, charge -4, SMILES CC(=O)N[C@H]1[C@H](O[C@H]2[C@H](O[C@H](C)C(=O)N[C@@H](C)C(=O)N[C@H](CCC(=O)N[C@@H](CCC[C@@H]([NH3+])C(=O)[O-])C(=O)N[C@H](C)C(=O)N[C@H](C)C(=O)[O-])C(=O)[O-])[C@@H](NC(C)=O)[C@@H](OP(=O)([O-])OP(=O)([O-])OC/C=C(/C)CC/C=C(/C)CC/C=C(/C)CC/C=C(/C)CC/C=C(/C)CC/C=C(/C)CC/C=C(/C)CC/C=C(/C)CC/C=C(\C)CC/C=C(\C)CCC=C(C)C)O[C@@H]2CO)O[C@H](CO)[C@@H](O)[C@@H]1O
- H(+) (MNXM1; mnx:PROTON), H, charge 1, SMILES [H+]
- UDP-N-acetyl-alpha-D-glucosamine (MNXM1104529; chebi:57705), C17H25N3O17P2, charge -2, SMILES CC(=O)N[C@H]1[C@@H](OP(=O)([O-])OP(=O)([O-])OC[C@H]2O[C@@H](N3C=CC(=O)NC3=O)[C@H](O)[C@@H]2O)O[C@H](CO)[C@@H](O)[C@@H]1O
- di-trans,octa-cis-undecaprenyl diphospho-N-acetyl-alpha-D-muramoyl-L-alanyl-D-glutamyl-meso-2,6-diaminopimeloyl-D-alanyl-D-alanine (MNXM1371427; chebi:61387), C87H139N7O23P2, charge -4, SMILES CC(=O)N[C@H]1[C@@H](OP(=O)([O-])OP(=O)([O-])OC/C=C(/C)CC/C=C(/C)CC/C=C(/C)CC/C=C(/C)CC/C=C(/C)CC/C=C(/C)CC/C=C(/C)CC/C=C(/C)CC/C=C(\C)CC/C=C(\C)CCC=C(C)C)O[C@H](CO)[C@@H](O)[C@@H]1O[C@H](C)C(=O)N[C@@H](C)C(=O)N[C@H](CCC(=O)N[C@@H](CCC[C@@H]([NH3+])C(=O)[O-])C(=O)N[C@H](C)C(=O)N[C@H](C)C(=O)[O-])C(=O)[O-]
EC numbers: 2.4.1.227 (undecaprenyldiphospho-muramoylpentapeptide beta-N-acetylglucosaminyltransferase)

The same reaction in each source database:
- MetaCyc NACGLCTRANS-RXN (UDP-N-acetyl-D-glucosamine:N-acetylmuramoyl-L-alanyl-D-glutamyl-meso-2,6-diaminopimelyl-D-alanyl-D-alanine-diphosphoundecaprenol 4-beta-N-acetylglucosaminlytransferase): Und-PP-MurNAc-L-Ala-gamma-D-Glu-meso-DAP-D-Ala-D-Ala + UDP-N-acetyl-alpha-D-glucosamine <=> H+ + Und-PP-[beta-D-GlcNAc-(1->4)]-MurNAc-L-Ala-gamma-D-Glu-meso-DAP-D-Ala-D-Ala + UDP
- Rhea 31227: di-trans,octa-cis-undecaprenyl diphospho-N-acetyl-alpha-D-muramoyl-L-alanyl-D-glutamyl-meso-2,6-diaminopimeloyl-D-alanyl-D-alanine + UDP-N-acetyl-alpha-D-glucosamine = di-trans,octa-cis-undecaprenyl diphospho-[N-acetyl-alpha-D-glucosaminyl-(1->4)]-N-acetyl-alpha-D-muramoyl-L-alanyl-D-glutamyl-meso-2,6-diaminopimeloyl-D-alanyl-D-alanine + UDP + H(+)
- ModelSEED rxn03408 (UDP-N-acetyl-D-glucosamine:undecaprenyl-diphospho-N-acetylmuramoyl-L-alanyl-gamma-D-glutamyl-meso-2,6-diaminopimeloyl-D-alanyl-D-alanine 4-beta-N-acetylglucosaminlytransferase; R05032; UAGPT3; UDP-N-acetylglucosamine-N-acetylmuramyl--pentapeptidepyrophosphoryl-undecaprenolN-acetylglucosaminetransferase; udp-n-acetylglucosamine:n-acetylmuramyl-(pentapeptide) pyrophosphoryl-undecaprenol n-acetylglucosamine transferase): UDP-N-acetylglucosamine + Undecaprenyl-diphospho-N-acetylmuramoyl-L-alanyl-D-glutamyl-meso-2-6-diaminopimeloyl-D-alanyl-D-alanine = UDP + Undecaprenyl-diphospho-N-acetylmuramoyl--N-acetylglucosamine-L-ala-D-glu-meso-2-6-diaminopimeloyl-D-ala-D-ala
- ModelSEED rxn20238 (UDP-N-acetyl-D-glucosamine:N-acetylmuramoyl-L-alanyl-D-glutamyl-meso-2,6-diaminopimelyl-D-alanyl-D-alanine-diphosphoundecaprenol 4-beta-N-acetylglucosaminlytransferase; NACGLCTRANS-RXN.c; UDP-N-acetylglucosamine-N-acetylmuramyl-(pentapeptide)pyrophosphoryl-undecaprenol N-acetylglucosamine transferase): UDP-N-acetylglucosamine + Undecaprenyl-diphospho-N-acetylmuramoyl-L-alanyl-D-glutamyl-meso-2-6-diaminopimeloyl-D-alanyl-D-alanine = UDP + GlcNAc-(1->4)-MurNAc-pentapeptide-diphosphoundecaprenol
- ModelSEED rxn20239 (UDP-N-acetyl-D-glucosamine:N-acetylmuramoyl-L-alanyl-D-glutamyl-meso-2,6-diaminopimelyl-D-alanyl-D-alanine-diphosphoundecaprenol 4-beta-N-acetylglucosaminlytransferase; NACGLCTRANS-RXN.p; UDP-N-acetylglucosamine-N-acetylmuramyl-(pentapeptide)pyrophosphoryl-undecaprenol N-acetylglucosamine transferase): UDP-N-acetylglucosamine + Undecaprenyl-diphospho-N-acetylmuramoyl-L-alanyl-D-glutamyl-meso-2-6-diaminopimeloyl-D-alanyl-D-alanine = UDP + GlcNAc-(1->4)-MurNAc-pentapeptide-diphosphoundecaprenol
